Disease: Speech-language disorder 1
KEGG disease H00902
Category: Mental and behavioural disorder

Speech-language disorder-1 is an autosomal dominant disorder caused by mutations of the FOXP2 transcription factor gene. It has been reported that mutations of the FOXP2 cause a monogenic syndrome characterized by impaired speech development and linguistic deficits.

## Genes
* FOXP2 (forkhead box P2)

## Classification
* Human diseases in ICD-11 classification > 06 Mental, behavioural or neurodevelopmental disorders > Neurodevelopmental disorders > 6A01  Developmental speech or language disorders

## Cross-references
* ICD-11: 6A01
* MeSH: D001072
* OMIM: 602081

## References
* Fisher SE and Scharff C. FOXP2 as a molecular window into speech and language. Trends Genet 25:166-77 (2009) doi:10.1016/j.tig.2009.03.002
* Mizutani A et al. Intracellular distribution of a speech/language disorder associated FOXP2 mutant. Biochem Biophys Res Commun 353:869-74 (2007) doi:10.1016/j.bbrc.2006.12.130
